Glyoxylate cycle in Mycobacterium marinum (strain ATCC BAA-535 / M)

Class: Carbohydrate metabolism

Sub-pathway: (S)-malate from isocitrate
Step 2 of 2: Malate synthase G, gene glcB (MMAR_2713), UniProt B2HSY2, EC 2.3.3.9
  glyoxylate + acetyl-CoA + H2O = (S)-malate + CoA + H(+) [RHEA:18181]
  Cofactors: Mg(2+)
  Location: Cytoplasm
  Function: Involved in the glycolate utilization. Catalyzes the condensation and subsequent hydrolysis of acetyl-coenzyme A (acetyl-CoA) and glyoxylate to form malate and CoA.
  Evidence for the pathway: by sequence model
